EC 2.1.2.9: methionyl-tRNA formyltransferase (part 2 of 2)

Other names: formylmethionyl-transfer ribonucleic synthetase; methionyl ribonucleic formyltransferase; methionyl-transfer ribonucleate methyltransferase; methionyl-transfer ribonucleic transformylase; methionyl-transfer RNA transformylase; methionyl-tRNA Met formyltransferase; methionyl-tRNA transformylase; N(10)-formyltetrahydrofolic-methionyl-transfer ribonucleic transformylase
Class: Transferases (EC 2.-.-.-) > Transferring one-carbon groups (EC 2.1.-.-) > Hydroxymethyl-, formyl- and related transferases (EC 2.1.2.-)
Reaction catalysed:
- L-methionyl-tRNA(fMet) + (6R)-10-formyltetrahydrofolate = N-formyl-L-methionyl-tRNA(fMet) + (6S)-5,6,7,8-tetrahydrofolate + H(+)
Rhea reactions: L-methionyl-tRNA(fMet) + (6R)-10-formyltetrahydrofolate = N-formyl-L-methionyl-tRNA(fMet) + (6S)-5,6,7,8-tetrahydrofolate + H(+) (RHEA:24380)

- Listeria monocytogenes serotype 4b (strain F2365): fmt (Q71YJ3)
- Listeria monocytogenes serovar 1/2a (strain ATCC BAA-679 / EGD-e): fmt (Q8Y676)
- Listeria welshimeri serovar 6b (strain ATCC 35897 / DSM 20650 / CCUG 15529 / CIP 8149 / NCTC 11857 / SLCC 5334 / V8): fmt (A0AJS8)
- Lysinibacillus sphaericus (strain C3-41): fmt (B1HQE4)
- Macrococcoides caseolyticum (strain JCSC5402) (Macrococcus caseolyticus): fmt (B9EB94)
- Magnetococcus marinus (strain ATCC BAA-1437 / JCM 17883 / MC-1): fmt (A0L3X7)
- Malacoplasma penetrans (strain HF-2) (Mycoplasma penetrans): fmt (Q8EX00)
- Mannheimia succiniciproducens (strain KCTC 0769BP / MBEL55E): fmt (Q65QF1)
- Marinobacter nauticus (strain ATCC 700491 / DSM 11845 / VT8) (Marinobacter aquaeolei): fmt (A1TWN0)
- Mesoplasma florum (strain ATCC 33453 / NBRC 100688 / NCTC 11704 / L1) (Acholeplasma florum): fmt (Q6F155)
- Mesorhizobium japonicum (strain LMG 29417 / CECT 9101 / MAFF 303099) (Mesorhizobium loti (strain MAFF 303099)): fmt (Q98D53)
- Methylacidiphilum infernorum (isolate V4) (Methylokorus infernorum (strain V4)): fmt (B3DXI7)
- Methylibium petroleiphilum (strain ATCC BAA-1232 / LMG 22953 / PM1): fmt (A2SCF7)
- Methylobacillus flagellatus (strain ATCC 51484 / DSM 6875 / VKM B-1610 / KT): fmt (Q1H4Y0)
- Methylobacterium nodulans (strain LMG 21967 / CNCM I-2342 / ORS 2060): fmt (B8IFQ3)
- Methylobacterium sp. (strain 4-46): fmt (B0UP41)
- Methylococcus capsulatus (strain ATCC 33009 / NCIMB 11132 / Bath): fmt (Q603G2)
- Microcystis aeruginosa (strain NIES-843 / IAM M-2473): fmt (B0JY70)
- Moorella thermoacetica (strain ATCC 39073 / JCM 9320): fmt (Q2RK24)
- Mus musculus (Mouse): Mtfmt (Q9D799)
- Mycobacterium avium (strain 104): fmt (A0QI16)
- Mycobacterium bovis (strain ATCC BAA-935 / AF2122/97): fmt (P64135)
- Mycobacterium bovis (strain BCG / Pasteur 1173P2): fmt (A1KIJ5)
- Mycobacterium bovis (strain BCG / Tokyo 172 / ATCC 35737 / TMC 1019): fmt (C1AN51)
- Mycobacterium leprae (strain Br4923): fmt (B8ZUM6)
- Mycobacterium leprae (strain TN): fmt (Q9CCQ0)
- Mycobacterium marinum (strain ATCC BAA-535 / M): fmt (B2HP60)
- Mycobacterium sp. (strain JLS): fmt (A3PZ81)
- Mycobacterium sp. (strain KMS): fmt (A1UFM0)
- Mycobacterium sp. (strain MCS): fmt (Q1B9E3)
- Mycobacterium tuberculosis (strain ATCC 25177 / H37Ra): fmt (A5U2A8)
- Mycobacterium tuberculosis (strain ATCC 25618 / H37Rv): fmt (P9WND3)
- Mycobacterium tuberculosis (strain CDC 1551 / Oshkosh): fmt (P9WND2)
- Mycobacterium ulcerans (strain Agy99): fmt (A0PPK9)
- Mycobacteroides abscessus (strain ATCC 19977 / DSM 44196 / CCUG 20993 / CIP 104536 / JCM 13569 / NCTC 13031 / TMC 1543 / L948) (Mycobacterium abscessus): fmt (B1MCB9)
- Mycolicibacterium gilvum (strain PYR-GCK) (Mycobacterium gilvum (strain PYR-GCK)): fmt (A4TC02)
- Mycolicibacterium paratuberculosis (strain ATCC BAA-968 / K-10) (Mycobacterium paratuberculosis): fmt (Q741F8)
- Mycolicibacterium smegmatis (strain ATCC 700084 / mc(2)155) (Mycobacterium smegmatis): fmt (A0QWU2)
- Mycolicibacterium vanbaalenii (strain DSM 7251 / JCM 13017 / BCRC 16820 / KCTC 9966 / NRRL B-24157 / PYR-1) (Mycobacterium vanbaalenii): fmt (A1T8J4)
- Mycoplasma capricolum subsp. capricolum (strain California kid / ATCC 27343 / NCTC 10154): fmt (Q2SRX1)
- Mycoplasma mycoides subsp. mycoides SC (strain CCUG 32753 / NCTC 10114 / PG1): fmt (Q6MTF8)
- Mycoplasmoides genitalium (strain ATCC 33530 / DSM 19775 / NCTC 10195 / G37) (Mycoplasma genitalium): fmt (P47605)
- Mycoplasmoides pneumoniae (strain ATCC 29342 / M129 / Subtype 1) (Mycoplasma pneumoniae): fmt (P75235)
- Mycoplasmopsis pulmonis (strain UAB CTIP) (Mycoplasma pulmonis): fmt (Q98RG4)
- Myxococcus xanthus (strain DK1622): fmt (Q1DCG7)
- Natranaerobius thermophilus (strain ATCC BAA-1301 / DSM 18059 / JW/NM-WN-LF): fmt (B2A2K2)
- Neisseria gonorrhoeae (strain ATCC 700825 / FA 1090): fmt (Q5F5P7)
- Neisseria gonorrhoeae (strain NCCP11945): fmt (B4RPX5)
- Neisseria meningitidis serogroup A / serotype 4A (strain DSM 15465 / Z2491): fmt (Q9JWY9)
- Neisseria meningitidis serogroup B (strain ATCC BAA-335 / MC58): fmt (Q9K1K6)
- Neisseria meningitidis serogroup C (strain 053442): fmt (A9M463)
- Neisseria meningitidis serogroup C / serotype 2a (strain ATCC 700532 / DSM 15464 / FAM18): fmt (A1KRE6)
- Nitratidesulfovibrio vulgaris (strain ATCC 29579 / DSM 644 / CCUG 34227 / NCIMB 8303 / VKM B-1760 / Hildenborough) (Desulfovibrio vulgaris): fmt (Q725Q9)
- Nitratidesulfovibrio vulgaris (strain DP4) (Desulfovibrio vulgaris): fmt (A1V9B4)
- Nitratiruptor sp. (strain SB155-2): fmt (A6Q4C9)
- Nitrobacter hamburgensis (strain DSM 10229 / NCIMB 13809 / X14): fmt (Q1QH77)
- Nitrobacter winogradskyi (strain ATCC 25391 / DSM 10237 / CIP 104748 / NCIMB 11846 / Nb-255): fmt (Q3SN28)
- Nitrosococcus oceani (strain ATCC 19707 / BCRC 17464 / JCM 30415 / NCIMB 11848 / C-107): fmt (Q3J6T9)
- Nitrosomonas europaea (strain ATCC 19718 / CIP 103999 / KCTC 2705 / NBRC 14298): fmt (Q820J7)
- Nitrosomonas eutropha (strain DSM 101675 / C91 / Nm57): fmt (Q0AJ02)
- Nitrosospira multiformis (strain ATCC 25196 / NCIMB 11849 / C 71): fmt (Q2YC20)
- Nocardia farcinica (strain IFM 10152): fmt (Q5YTN5)
- Nocardioides sp. (strain ATCC BAA-499 / JS614): fmt (A1SJG2)
- Nostoc sp. (strain PCC 7120 / SAG 25.82 / UTEX 2576): fmt (Q8YRI6)
- Novosphingobium aromaticivorans (strain ATCC 700278 / DSM 12444 / CCUG 56034 / CIP 105152 / NBRC 16084 / F199): fmt (Q2G493)
- Oceanobacillus iheyensis (strain DSM 14371 / CIP 107618 / JCM 11309 / KCTC 3954 / HTE831): fmt (Q8ER25)
- Orientia tsutsugamushi (strain Boryong) (Rickettsia tsutsugamushi): fmt (A5CF64)
- Paenarthrobacter aurescens (strain TC1): fmt (A1R5R2)
- Parabacteroides distasonis (strain ATCC 8503 / DSM 20701 / CIP 104284 / JCM 5825 / NCTC 11152): fmt (A6LCS5)
- Paraburkholderia phymatum (strain DSM 17167 / CIP 108236 / LMG 21445 / STM815) (Burkholderia phymatum): fmt (B2JJU4)
- Paraburkholderia phytofirmans (strain DSM 17436 / LMG 22146 / PsJN) (Burkholderia phytofirmans): fmt (B2T1K6)
- Paraburkholderia xenovorans (strain LB400): fmt (Q147A4)
- Paracidovorax citrulli (strain AAC00-1) (Acidovorax citrulli): fmt (A1TW87)
- Paracoccus denitrificans (strain Pd 1222): fmt (A1AZR0)
- Parafrankia sp. (strain EAN1pec): fmt (A8LE22)
- Paramagnetospirillum magneticum (strain ATCC 700264 / AMB-1) (Magnetospirillum magneticum): fmt (Q2WAS9)
- Parasynechococcus marenigrum (strain WH8102): fmt (Q7U6Z1)
- Parvibaculum lavamentivorans (strain DS-1 / DSM 13023 / NCIMB 13966): fmt (A7HPQ2)
- Pasteurella multocida (strain Pm70): fmt (P57949)
- Pectobacterium atrosepticum (strain SCRI 1043 / ATCC BAA-672) (Erwinia carotovora subsp. atroseptica): fmt (Q6D001)
- Pectobacterium carotovorum subsp. carotovorum (strain PC1): fmt (C6DFR6)
- Pediococcus pentosaceus (strain ATCC 25745 / CCUG 21536 / LMG 10740 / 183-1w): fmt (Q03FY3)
- Pelagibacter ubique (strain HTCC1062): fmt (Q4FNG0)
- Pelobacter propionicus (strain DSM 2379 / NBRC 103807 / OttBd1): fmt (A1ALC4)
- Pelotomaculum thermopropionicum (strain DSM 13744 / JCM 10971 / SI): fmt (A5D1B9)
- Persephonella marina (strain DSM 14350 / EX-H1): fmt (C0QUK8)
- Phenylobacterium zucineum (strain HLK1): fmt (B4RDU2)
- Phocaeicola vulgatus (strain ATCC 8482 / DSM 1447 / JCM 5826 / CCUG 4940 / NBRC 14291 / NCTC 11154) (Bacteroides vulgatus): fmt (A6KWC4)
- Photobacterium profundum (strain SS9): fmt (Q6LLJ2)
- Photorhabdus laumondii subsp. laumondii (strain DSM 15139 / CIP 105565 / TT01) (Photorhabdus luminescens subsp. laumondii): fmt (Q7MYI1)
- Picosynechococcus sp. (strain ATCC 27264 / PCC 7002 / PR-6) (Agmenellum quadruplicatum): fmt (B1XP50)
- Polaromonas naphthalenivorans (strain CJ2): fmt (A1VU45)
- Polynucleobacter asymbioticus (strain DSM 18221 / CIP 109841 / QLW-P1DMWA-1) (Polynucleobacter necessarius subsp. asymbioticus): fmt (A4T0M5)
- Polynucleobacter necessarius subsp. necessarius (strain STIR1): fmt (B1XSN1)
- Porphyromonas gingivalis (strain ATCC 33277 / DSM 20709 / CIP 103683 / JCM 12257 / NCTC 11834 / 2561): fmt (B2RM92)
- Porphyromonas gingivalis (strain ATCC BAA-308 / W83): fmt (Q7MTE3)
- Prochlorococcus marinus (strain AS9601): fmt (A2BRA1)
- Prochlorococcus marinus (strain MIT 9211): fmt (A9BAJ3)
- Prochlorococcus marinus (strain MIT 9215): fmt (A8G4Z4)
- Prochlorococcus marinus (strain MIT 9303): fmt (A2C9M6)
- Prochlorococcus marinus (strain MIT 9312): fmt (Q31AS6)
- Prochlorococcus marinus (strain MIT 9313): fmt (Q7V7H4)
- Prochlorococcus marinus (strain MIT 9515): fmt (A2BWG3)
- Prochlorococcus marinus (strain NATL1A): fmt (A2C296)
- Prochlorococcus marinus (strain NATL2A): fmt (Q46KX0)
- Prochlorococcus marinus (strain SARG / CCMP1375 / SS120): fmt (Q7VBU5)
- Prochlorococcus marinus subsp. pastoris (strain CCMP1986 / NIES-2087 / MED4): fmt (Q7TUA3)
- Prosthecochloris aestuarii (strain DSM 271 / SK 413): fmt (B4S9B8)
- Proteus mirabilis (strain HI4320): fmt (B4F1L6)
- Protochlamydia amoebophila (strain UWE25): fmt (Q6ME71)
- Pseudarthrobacter chlorophenolicus (strain ATCC 700700 / DSM 12829 / CIP 107037 / JCM 12360 / KCTC 9906 / NCIMB 13794 / A6) (Arthrobacter chlorophenolicus): fmt (B8HH63)
- Pseudoalteromonas atlantica (strain T6c / ATCC BAA-1087): fmt (Q15ZY3)
- Pseudoalteromonas translucida (strain TAC 125): fmt (Q3IDI3)
- Pseudomonas aeruginosa (strain ATCC 15692 / DSM 22644 / CIP 104116 / JCM 14847 / LMG 12228 / 1C / PRS 101 / PAO1): fmt (O85732)
- Pseudomonas aeruginosa (strain LESB58): fmt (B7V0Q3)
- Pseudomonas aeruginosa (strain UCBPP-PA14): fmt (Q02V63)
- Pseudomonas entomophila (strain DSM 28517 / CCUG 61470 / CECT 7985 / L48): fmt (Q1IH35)
- Pseudomonas fluorescens (strain ATCC BAA-477 / NRRL B-23932 / Pf-5): fmt (Q4KKR0)
- Pseudomonas fluorescens (strain Pf0-1): fmt (Q3KKE6)
- Pseudomonas fluorescens (strain SBW25): fmt (C3KE47)
- Pseudomonas paraeruginosa (strain DSM 24068 / PA7) (Pseudomonas aeruginosa (strain PA7)): fmt (A6UX80)
- Pseudomonas putida (strain ATCC 47054 / DSM 6125 / CFBP 8728 / NCIMB 11950 / KT2440): fmt (Q88RR2)
- Pseudomonas putida (strain ATCC 700007 / DSM 6899 / JCM 31910 / BCRC 17059 / LMG 24140 / F1): fmt (A5VWJ8)
- Pseudomonas putida (strain GB-1): fmt (B0KF29)
- Pseudomonas putida (strain W619): fmt (B1J432)
- Pseudomonas savastanoi pv. phaseolicola (strain 1448A / Race 6) (Pseudomonas syringae pv. phaseolicola (strain 1448A / Race 6)): fmt (Q48QI2)
- Pseudomonas syringae pv. syringae (strain B728a): fmt (Q500T0)
- Pseudomonas syringae pv. tomato (strain ATCC BAA-871 / DC3000): fmt (Q88B42)
- Pseudothermotoga lettingae (strain ATCC BAA-301 / DSM 14385 / NBRC 107922 / TMO) (Thermotoga lettingae): fmt (A8F525)
- Psychromonas ingrahamii (strain DSM 17664 / CCUG 51855 / 37): fmt (A1SR38)
- Ralstonia nicotianae (strain ATCC BAA-1114 / GMI1000) (Ralstonia solanacearum): fmt (Q8Y3A8)
- Ralstonia pickettii (strain 12J): fmt (B2U795)
- Rattus norvegicus (Rat): Mtfmt (Q5I0C5)
- Renibacterium salmoninarum (strain ATCC 33209 / DSM 20767 / JCM 11484 / NBRC 15589 / NCIMB 2235): fmt (A9WR74)
- Rhizobium etli (strain ATCC 51251 / DSM 11541 / JCM 21823 / NBRC 15573 / CFN 42): fmt (Q2KD50)
- Rhizobium etli (strain CIAT 652): fmt (B3PZF7)
- Rhizobium leguminosarum bv. trifolii (strain WSM2304): fmt (B5ZN20)
- Rhizobium meliloti (strain 1021) (Ensifer meliloti) (Sinorhizobium meliloti): fmt (Q92SH5)
- Rhizobium rhizogenes (strain K84 / ATCC BAA-868) (Agrobacterium radiobacter): fmt (B9J8C6)
- Rhizorhabdus wittichii (strain DSM 6014 / CCUG 31198 / JCM 15750 / NBRC 105917 / EY 4224 / RW1) (Sphingomonas wittichii): fmt (A5VDM0)
- Rhodococcus erythropolis (strain PR4 / NBRC 100887): fmt (C0ZZD9)
- Rhodococcus opacus (strain B4): fmt (C1B4K2)
- Rhodopirellula baltica (strain DSM 10527 / NCIMB 13988 / SH1): fmt (Q7UHZ6)
- Rhodopseudomonas palustris (strain ATCC BAA-98 / CGA009): fmt (Q6NC50)
- Rhodopseudomonas palustris (strain BisB18): fmt (Q21B59)
- Rhodopseudomonas palustris (strain BisB5): fmt (Q13F19)
- Rhodopseudomonas palustris (strain HaA2): fmt (Q2J2C5)
- Rhodopseudomonas palustris (strain TIE-1): fmt (B3QCH2)
- Rhodospirillum centenum (strain ATCC 51521 / SW): fmt (B6IPI1)
- Rickettsia africae (strain ESF-5): fmt (C3PMQ0)
- Rickettsia akari: fmt (O33509)
- Rickettsia amblyommatis (Rickettsia amblyommii): fmt (O33508)
- Rickettsia australis: fmt (O33510)
- Rickettsia bellii (strain RML369-C): fmt (Q1RJ22)
- Rickettsia canadensis (strain McKiel): fmt (O33520)
- Rickettsia conorii (strain ATCC VR-613 / Malish 7): fmt (O33519)
- Rickettsia felis (strain ATCC VR-1525 / URRWXCal2) (Rickettsia azadi): fmt (O33523)
- Rickettsia massiliae (strain Mtu5): fmt (A8F0W5)
- Rickettsia montanensis: fmt (O33535)
- Rickettsia parkeri: fmt (O33543)
- Rickettsia peacockii (strain Rustic): fmt (C4K0Y8)
- Rickettsia prowazekii (strain Madrid E): fmt (P50932)
- Rickettsia rhipicephali: fmt (O33545)
- Rickettsia rickettsii: fmt (O33544)
- Rickettsia rickettsii (strain Iowa): fmt (B0BWL1)
- Rickettsia sibirica: fmt (O33575)
- Rickettsia typhi (strain ATCC VR-144 / Wilmington): fmt (O33582)
- Roseiflexus castenholzii (strain DSM 13941 / HLO8): fmt (A7NNY4)
- Roseiflexus sp. (strain RS-1): fmt (A5V070)
- Roseobacter denitrificans (strain ATCC 33942 / OCh 114) (Erythrobacter sp. (strain OCh 114)) (Roseobacter denitrificans): fmt (Q16AL2)
- Rubrobacter xylanophilus (strain DSM 9941 / JCM 11954 / NBRC 16129 / PRD-1): fmt (Q1AVZ9)
- Ruegeria pomeroyi (strain ATCC 700808 / DSM 15171 / DSS-3) (Silicibacter pomeroyi): fmt (Q5LNI8)
- Ruegeria sp. (strain TM1040) (Silicibacter sp.): fmt (Q1GDF7)
- Ruminiclostridium cellulolyticum (strain ATCC 35319 / DSM 5812 / JCM 6584 / H10) (Clostridium cellulolyticum): fmt (B8I255)
- Saccharomyces cerevisiae (strain ATCC 204508 / S288c) (Baker's yeast): FMT1 (P32785)
- Saccharopolyspora erythraea (strain ATCC 11635 / DSM 40517 / JCM 4748 / NBRC 13426 / NCIMB 8594 / NRRL 2338): fmt (A4FBJ4)
- Salinispora arenicola (strain CNS-205): fmt (A8LY30)
- Salinispora tropica (strain ATCC BAA-916 / DSM 44818 / JCM 13857 / NBRC 105044 / CNB-440): fmt (A4X631)
- Salmonella agona (strain SL483): fmt (B5F7R4)
- Salmonella choleraesuis (strain SC-B67): fmt (Q57J63)
- Salmonella dublin (strain CT_02021853): fmt (B5FJI3)
- Salmonella enteritidis PT4 (strain P125109): fmt (B5R1E4)
- Salmonella gallinarum (strain 287/91 / NCTC 13346): fmt (B5RH48)
- Salmonella heidelberg (strain SL476): fmt (B4TJX8)
- Salmonella newport (strain SL254): fmt (B4SUQ9)
- Salmonella paratyphi A (strain AKU_12601): fmt (B5BGV4)
- Salmonella paratyphi A (strain ATCC 9150 / SARB42): fmt (Q5PIT7)
- Salmonella paratyphi B (strain ATCC BAA-1250 / SPB7): fmt (A9N8B2)
- Salmonella paratyphi C (strain RKS4594): fmt (C0PZV0)
- Salmonella schwarzengrund (strain CVM19633): fmt (B4TXB1)
- Salmonella typhi: fmt (Q8Z1X0)
- Salmonella typhimurium (strain LT2 / SGSC1412 / ATCC 700720): fmt (Q8ZLM6)
- Schizosaccharomyces pombe (strain 972 / ATCC 24843) (Fission yeast): fmt1 (Q9UTG6)
- Serratia proteamaculans (strain 568): fmt (A8GKG6)
- Shewanella amazonensis (strain ATCC BAA-1098 / SB2B): fmt (A1S1J8)
- Shewanella baltica (strain OS155 / ATCC BAA-1091): fmt (A3CYK4)
- Shewanella baltica (strain OS185): fmt (A6WHB0)
- Shewanella baltica (strain OS195): fmt (A9KUA1)
- Shewanella baltica (strain OS223): fmt (B8E3S3)
- Shewanella denitrificans (strain OS217 / ATCC BAA-1090 / DSM 15013): fmt (Q12TA6)
- Shewanella frigidimarina (strain NCIMB 400): fmt (Q08A29)
- Shewanella halifaxensis (strain HAW-EB4): fmt (B0TLC9)
- Shewanella loihica (strain ATCC BAA-1088 / PV-4): fmt (A3QJF5)
- Shewanella oneidensis (strain ATCC 700550 / JCM 31522 / CIP 106686 / LMG 19005 / NCIMB 14063 / MR-1): fmt (Q8EKQ9)
- Shewanella pealeana (strain ATCC 700345 / ANG-SQ1): fmt (A8GYH2)
- Shewanella piezotolerans (strain WP3 / JCM 13877): fmt (B8CHB1)
- Shewanella putrefaciens (strain CN-32 / ATCC BAA-453): fmt (A4Y1C6)
- Shewanella sediminis (strain HAW-EB3): fmt (A8FP74)
- Shewanella sp. (strain ANA-3): fmt (A0KR60)
- Shewanella sp. (strain MR-4): fmt (Q0HPA7)
- Shewanella sp. (strain MR-7): fmt (Q0I0S3)
- Shewanella sp. (strain W3-18-1): fmt (A1RDX6)
- Shewanella woodyi (strain ATCC 51908 / MS32): fmt (B1KCW3)
- Shigella boydii serotype 18 (strain CDC 3083-94 / BS512): fmt (B2U2Q5)
- Shigella boydii serotype 4 (strain Sb227): fmt (Q31VY9)
- Shigella dysenteriae serotype 1 (strain Sd197): fmt (Q32B62)
- Shigella flexneri: fmt (Q83PZ0)
- Shigella flexneri serotype 5b (strain 8401): fmt (Q0T015)
- Shigella sonnei (strain Ss046): fmt (Q3YWX2)
- Shouchella clausii (strain KSM-K16) (Alkalihalobacillus clausii): fmt (Q5WFK7)
- Sinorhizobium fredii (strain NBRC 101917 / NGR234): fmt (C3MF25)
- Sinorhizobium medicae (strain WSM419) (Ensifer medicae): fmt (A6U5I5)
- Sodalis glossinidius (strain morsitans): fmt (Q2NQQ3)
- Solibacter usitatus (strain Ellin6076): fmt (Q023V5)
- Sorangium cellulosum (strain So ce56) (Polyangium cellulosum (strain So ce56)): fmt (A9FL08)
- Sphingopyxis alaskensis (strain DSM 13593 / LMG 18877 / RB2256) (Sphingomonas alaskensis): fmt (Q1GWK0)
- Staphylococcus aureus (strain COL): fmt (Q5HGL6)
- Staphylococcus aureus (strain JH1): fmt (A6U135)
- Staphylococcus aureus (strain JH9): fmt (A5ISA1)
- Staphylococcus aureus (strain MRSA252): fmt (Q6GHL9)
- Staphylococcus aureus (strain MSSA476): fmt (Q6G9Z7)
- Staphylococcus aureus (strain MW2): fmt (Q8NX18)
- Staphylococcus aureus (strain Mu3 / ATCC 700698): fmt (A7X1H4)
- Staphylococcus aureus (strain Mu50 / ATCC 700699): fmt (P64136)
- Staphylococcus aureus (strain N315): fmt (P99127)
- Staphylococcus aureus (strain NCTC 8325 / PS 47): fmt (Q2FZ68)
- Staphylococcus aureus (strain Newman): fmt (A6QGB6)
- Staphylococcus aureus (strain USA300 / TCH1516): fmt (A8Z3Q2)
- Staphylococcus aureus (strain USA300): fmt (Q2FHM2)
- Staphylococcus aureus (strain bovine RF122 / ET3-1): fmt (Q2YXK0)
- Staphylococcus carnosus (strain TM300): fmt (B9DPM5)
- Staphylococcus epidermidis (strain ATCC 12228 / FDA PCI 1200): fmt (Q8CSW1)
- Staphylococcus epidermidis (strain ATCC 35984 / DSM 28319 / BCRC 17069 / CCUG 31568 / BM 3577 / RP62A): fmt (Q5HPX5)
- Stenotrophomonas maltophilia (strain K279a): fmt (B2FIR3)
- Stenotrophomonas maltophilia (strain R551-3): fmt (B4SKH6)
- Streptococcus agalactiae serotype III (strain NEM316): fmt (P64137)
- Streptococcus agalactiae serotype Ia (strain ATCC 27591 / A909 / CDC SS700): fmt (Q3K365)
- Streptococcus agalactiae serotype V (strain ATCC BAA-611 / 2603 V/R): fmt (P64138)
- Streptococcus equi subsp. equi (strain 4047): fmt (C0M780)
- Streptococcus equi subsp. zooepidemicus (strain H70): fmt (C0MH30)
- Streptococcus gordonii (strain Challis / ATCC 35105 / BCRC 15272 / CH1 / DL1 / V288): fmt (A8AVV3)
- Streptococcus mutans serotype c (strain ATCC 700610 / UA159): fmt (Q8DVK4)
- Streptococcus pneumoniae (strain 70585): fmt (C1C8X2)
- Streptococcus pneumoniae (strain ATCC 700669 / Spain 23F-1): fmt (B8ZMJ8)
- Streptococcus pneumoniae (strain ATCC BAA-255 / R6): fmt (Q8DNR7)
- Streptococcus pneumoniae (strain CGSP14): fmt (B2IS85)
- Streptococcus pneumoniae (strain Hungary19A-6): fmt (B1I7J8)
- Streptococcus pneumoniae (strain JJA): fmt (C1CFV7)
- Streptococcus pneumoniae (strain P1031): fmt (C1CM71)
- Streptococcus pneumoniae (strain Taiwan19F-14): fmt (C1CSZ4)
- Streptococcus pneumoniae serotype 19F (strain G54): fmt (B5E782)
- Streptococcus pneumoniae serotype 2 (strain D39 / NCTC 7466): fmt (Q04J40)
- Streptococcus pneumoniae serotype 4 (strain ATCC BAA-334 / TIGR4): fmt (Q97PA6)
- Streptococcus pyogenes serotype M1: fmt (Q99YM7)
- Streptococcus pyogenes serotype M12 (strain MGAS2096): fmt (Q1JAJ7)
- Streptococcus pyogenes serotype M12 (strain MGAS9429): fmt (Q1JKP9)
- Streptococcus pyogenes serotype M18 (strain MGAS8232): fmt (Q8P003)
- Streptococcus pyogenes serotype M2 (strain MGAS10270): fmt (Q1JFP0)
- Streptococcus pyogenes serotype M28 (strain MGAS6180): fmt (Q48S21)
- Streptococcus pyogenes serotype M3 (strain ATCC BAA-595 / MGAS315): fmt (P0DB04)
- Streptococcus pyogenes serotype M3 (strain SSI-1): fmt (P0DB05)
- Streptococcus pyogenes serotype M4 (strain MGAS10750): fmt (Q1J5I9)
- Streptococcus pyogenes serotype M49 (strain NZ131): fmt (B5XMI3)
- Streptococcus pyogenes serotype M5 (strain Manfredo): fmt (A2RD70)
- Streptococcus pyogenes serotype M6 (strain ATCC BAA-946 / MGAS10394): fmt (Q5XAP4)
- Streptococcus sanguinis (strain SK36): fmt (A3CPX4)
- Streptococcus suis (strain 05ZYH33): fmt (A4VTF3)
- Streptococcus suis (strain 98HAH33): fmt (A4VZN1)
- Streptococcus thermophilus (strain ATCC BAA-250 / LMG 18311): fmt (Q5M3I7)
- Streptococcus thermophilus (strain CNRZ 1066): fmt (Q5LYX4)
- Streptococcus uberis (strain ATCC BAA-854 / 0140J): fmt (B9DV45)
- Streptomyces avermitilis (strain ATCC 31267 / DSM 46492 / JCM 5070 / NBRC 14893 / NCIMB 12804 / NRRL 8165 / MA-4680): fmt (Q827P7)
- Streptomyces coelicolor (strain ATCC BAA-471 / A3(2) / M145): fmt (Q9L0Y6)
- Streptomyces griseus subsp. griseus (strain JCM 4626 / CBS 651.72 / NBRC 13350 / KCC S-0626 / ISP 5235): fmt (B1W473)
- Stutzerimonas stutzeri (strain A1501) (Pseudomonas stutzeri): fmt (A4VFH7)
- Sulfurihydrogenibium sp. (strain YO3AOP1): fmt (B2V969)
- Sulfurimonas denitrificans (strain ATCC 33889 / DSM 1251) (Thiomicrospira denitrificans (strain ATCC 33889 / DSM 1251)): fmt (Q30QP2)
- Sulfurovum sp. (strain NBC37-1): fmt (A6QB68)
- Symbiobacterium thermophilum (strain DSM 24528 / JCM 14929 / IAM 14863 / T): fmt (Q67PR4)
- Synechococcus elongatus (strain ATCC 33912 / PCC 7942 / FACHB-805) (Anacystis nidulans R2): fmt (Q31LC9)
- Synechococcus sp. (strain ATCC 27144 / PCC 6301 / SAUG 1402/1) (Anacystis nidulans): fmt (Q5N0J8)
- Synechococcus sp. (strain CC9311): fmt (Q0IAL3)
- Synechococcus sp. (strain CC9605): fmt (Q3AK21)
- Synechococcus sp. (strain CC9902): fmt (Q3AXQ4)
- Synechococcus sp. (strain JA-2-3B'a(2-13)) (Cyanobacteria bacterium Yellowstone B-Prime): fmt (Q2JK54)
- Synechococcus sp. (strain JA-3-3Ab) (Cyanobacteria bacterium Yellowstone A-Prime): fmt (Q2JTY2)
- Synechococcus sp. (strain RCC307): fmt (A5GU17)
- Synechococcus sp. (strain WH7803): fmt (A5GKR0)
- Synechocystis sp. (strain ATCC 27184 / PCC 6803 / Kazusa): fmt (Q55163)
- Syntrophomonas wolfei subsp. wolfei (strain DSM 2245B / Goettingen): fmt (Q0AXL4)
- Syntrophus aciditrophicus (strain SB): fmt (Q2LRX4)
- Thermobifida fusca (strain YX): fmt (Q47R04)
- Thermodesulfovibrio yellowstonii (strain ATCC 51303 / DSM 11347 / YP87): fmt (B5YIL6)
- Thermosipho africanus (strain TCF52B): fmt (B7IFU7)
- Thermosipho melanesiensis (strain DSM 12029 / CIP 104789 / BI429): fmt (A6LJK9)
- Thermosynechococcus vestitus (strain NIES-2133 / IAM M-273 / BP-1): fmt (Q8DHS1)
- Thermotoga maritima (strain ATCC 43589 / DSM 3109 / JCM 10099 / NBRC 100826 / MSB8): fmt (Q9WYZ8)
- Thermotoga neapolitana (strain ATCC 49049 / DSM 4359 / NBRC 107923 / NS-E): fmt (B9KBC2)
- Thermotoga petrophila (strain ATCC BAA-488 / DSM 13995 / JCM 10881 / RKU-1): fmt (A5IJP6)
- Thermotoga sp. (strain RQ2): fmt (B1L8W7)
- Thermus thermophilus: fmt (P43523)
- Thermus thermophilus (strain ATCC 27634 / DSM 579 / HB8): fmt (Q5SLH3)
- Thermus thermophilus (strain ATCC BAA-163 / DSM 7039 / HB27): fmt (Q72H32)
- Thiobacillus denitrificans (strain ATCC 25259 / T1): fmt (Q3SMS3)
- Tolumonas auensis (strain DSM 9187 / NBRC 110442 / TA 4): fmt (C4L7Y3)
- Treponema denticola (strain ATCC 35405 / DSM 14222 / CIP 103919 / JCM 8153 / KCTC 15104): fmt (Q73M65)
- Treponema pallidum (strain DSM 117211 / Nichols): fmt (O83737)
- Treponema pallidum subsp. pallidum (strain SS14): fmt (B2S3Z5)
- Trichlorobacter lovleyi (strain ATCC BAA-1151 / DSM 17278 / SZ) (Geobacter lovleyi): fmt (B3EAP0)
- Trichodesmium erythraeum (strain IMS101): fmt (Q114P5)
- Trichormus variabilis (strain ATCC 29413 / PCC 7937) (Anabaena variabilis): fmt (Q3M7E8)
- Ureaplasma parvum serovar 3 (strain ATCC 27815 / 27 / NCTC 11736): fmt (B1AJA4)
- Ureaplasma parvum serovar 3 (strain ATCC 700970): fmt (Q9PQ27)
- Ureaplasma urealyticum serovar 10 (strain ATCC 33699 / Western): fmt (B5ZBV9)
- Variovorax paradoxus (strain S110): fmt (C5CQE1)
- Verminephrobacter eiseniae (strain EF01-2): fmt (A1WQ79)
- Vibrio alginolyticus: fmt (O87726)
- Vibrio atlanticus (strain LGP32) (Vibrio splendidus (strain Mel32)): fmt (B7VMX2)
- Vibrio campbellii (strain ATCC BAA-1116): fmt (A7N122)
- Vibrio cholerae serotype O1 (strain ATCC 39315 / El Tor Inaba N16961): fmt (Q9KVU4)
- Vibrio cholerae serotype O1 (strain ATCC 39541 / Classical Ogawa 395 / O395): fmt (A5F4B4)
- Vibrio cholerae serotype O1 (strain M66-2): fmt (C3LPB8)
- Vibrio parahaemolyticus serotype O3:K6 (strain RIMD 2210633): fmt (Q87KD4)
- Vibrio vulnificus (strain CMCP6): fmt (Q8DDE4)
- Vibrio vulnificus (strain YJ016): fmt (Q7MGK5)
- Wigglesworthia glossinidia brevipalpis: fmt (Q8D259)
- Wolbachia pipientis subsp. Culex pipiens (strain wPip): fmt (B3CLK1)
- Wolbachia pipientis wMel: fmt (Q73GR6)
- Wolbachia sp. subsp. Drosophila simulans (strain wRi): fmt (C0R3S7)
- Wolinella succinogenes (strain ATCC 29543 / DSM 1740 / CCUG 13145 / JCM 31913 / LMG 7466 / NCTC 11488 / FDC 602W) (Vibrio succinogenes): fmt (Q7MA26)
- Xanthomonas campestris pv. campestris (strain 8004): fmt (Q4UQ15)
- Xanthomonas campestris pv. campestris (strain ATCC 33913 / DSM 3586 / NCPPB 528 / LMG 568 / P 25): fmt (Q8P4G0)
- Xanthomonas citri pv. citri (strain 306): fmt (Q8PG21)
- Xanthomonas euvesicatoria pv. vesicatoria (strain 85-10) (Xanthomonas campestris pv. vesicatoria): fmt (Q3BNK7)
- Xanthomonas oryzae pv. oryzae (strain KACC10331 / KXO85): fmt (Q5H5D0)
- Xanthomonas oryzae pv. oryzae (strain MAFF 311018): fmt (Q2P825)
- Xanthomonas oryzae pv. oryzae (strain PXO99A): fmt (B2SL54)
- Xylella fastidiosa (strain 9a5c): fmt (Q9PEV1)
- Xylella fastidiosa (strain M12): fmt (B0U4M3)
- Xylella fastidiosa (strain M23): fmt (B2I8S3)
- Xylella fastidiosa (strain Temecula1 / ATCC 700964): fmt (Q87AR0)
- Yersinia enterocolitica serotype O:8 / biotype 1B (strain NCTC 13174 / 8081): fmt (A1JRZ2)
- Yersinia pestis: fmt (Q8ZJ80)
- Yersinia pestis (strain Pestoides F): fmt (A4TH22)
- Yersinia pestis bv. Antiqua (strain Angola): fmt (A9R926)
- Yersinia pestis bv. Antiqua (strain Antiqua): fmt (Q1C2X8)
- Yersinia pestis bv. Antiqua (strain Nepal516): fmt (Q1CCX5)
- Yersinia pseudotuberculosis serotype I (strain IP32953): fmt (Q664V3)
- Yersinia pseudotuberculosis serotype IB (strain PB1/+): fmt (B2K505)
- Yersinia pseudotuberculosis serotype O:1b (strain IP 31758): fmt (A7FNK3)
- Yersinia pseudotuberculosis serotype O:3 (strain YPIII): fmt (B1JJH7)
- Zymomonas mobilis subsp. mobilis (strain ATCC 31821 / ZM4 / CP4): fmt (Q5NPC5)
